# Pcca, propionyl CoA carboxylase, alpha polypeptide (Rattus norvegicus)

Lipid-related gene in the LIPID MAPS Proteome Database (LMP013636). Gene ID 687008. UniProt P14882.

Alternate names: propionyl-CoA carboxylase alpha chain, mitochondrial; PCCase alpha subunit; PCCase subunit alpha; propanoyl-CoA:carbon dioxide ligase alpha subunit; propanoyl-CoA:carbon dioxide ligase subunit alpha; Propionyl Coenzyme A carboxylase alpha polypeptide; propionyl-coenzyme A carboxylase, alpha polypeptide;
Map Location: 15q25
EC Number: 6.4.1.3
Summary: alpha subunit of propionyl coenzyme A carboxylase, which catalyzes the conversion of ATP, propanoyl-CoA, and HCO3- to ADP, phosphate, and (S)-methylmalonyl-CoA [RGD, Feb 2006]
Catalytic Activity: ATP + propanoyl-CoA + HCO(3)(-) = ADP + phosphate + (S)-methylmalonyl-CoA.
Cofactor: Name=biotin; Xref=ChEBI:CHEBI:57586; Note=Biotin.;
Disease: Note=Propionic acidemia due to recessively inherited deficiency of PCCase activity often causes life-threatening ketosis and acidosis.
Pathway: Metabolic intermediate metabolism; propanoyl-CoA degradation; succinyl-CoA from propanoyl-CoA: step 1/3.
Similarity: Contains 1 ATP-grasp domain. {ECO:0000255 PROSITE- ProRule:PRU00409}.
Similarity: Contains 1 biotin carboxylation domain
Similarity: Contains 1 biotinyl-binding domain
Subcellular Location: Mitochondrion matrix.
Subunit: Probably a dodecamer composed of six biotin-containing alpha subunits and six beta subunits.
KEGG pathways: Carbon metabolism; Glyoxylate and dicarboxylate metabolism; Metabolic pathways; Propanoate metabolism; Valine, leucine and isoleucine degradation
BioCyc pathways: 2-oxobutanoate degradation I; superpathway of methionine salvage and degradation
GO function: ATP binding (IEA); biotin carboxylase activity (IEA); metal ion binding (IEA); propionyl-CoA carboxylase activity (TAS)
GO process: cellular amino acid catabolic process (TAS); fatty acid catabolic process (TAS)
GO component: mitochondrion (IDA)
Domains: ATP-grasp fold; ATP-grasp fold, subdomain 1; ATP-grasp fold, subdomain 2; Biotin carboxylase, C-terminal; Biotin carboxylation domain; Biotin-binding site; Biotin/lipoyl attachment; Carbamoyl-phosphate synthase, large subunit, N-terminal; Carbamoyl-phosphate synthetase large subunit-like, ATP-binding domain; Pre-ATP-grasp domain; Rudiment single hybrid motif; Single hybrid motif